A KEGG ortholog group

[Pathways]
  Sphingolipid signaling pathway (map04071)
  Neuroactive ligand-receptor interaction (map04080)

[Functional classification]
  KEGG Orthology (KO) > Brite Hierarchies > Protein families: signaling and cellular processes > G protein-coupled receptors
  G protein-coupled receptors > Rhodopsin family > Lipid > Sphingolipid

The ortholog described above: sphingosine 1-phosphate receptor 3
KEGG ortholog K04290
Symbol: S1PR3, EDG3

[Genes in model organisms]
  Homo sapiens (human): S1PR3
  Mus musculus (house mouse): S1pr3
  Rattus norvegicus (rat): S1pr3
  Danio rerio (zebrafish): s1pr3b, s1pr3a

[Cross-references]
  GO: 0038036

[References]
  An S et al. Identification of cDNAs encoding two G protein-coupled receptors for lysosphingolipids. FEBS Lett 417:279-82 (1997) PMID:9409733
